MNXR165214: reaction in the MetaNetX namespace

Reaction: H(+) (MNXM1) + O2 (MNXM735438) + NADPH (MNXM738702) + phenylarsonous acid (MNXM74990) = NADP(+) (MNXM5) + phenylarsonic acid (MNXM74989) + H2O (WATER)
Mass and charge balanced.
EC numbers: 1.20.1.M1

The same reaction in each source database:
- MetaCyc RXN-21017: phenylarsonous acid + dioxygen + NADPH => phenylarsonate + NADP+ + H2O
